archaetidylinositol biosynthesis

Source: MetaCyc pathway diagram

Identifier: PWY-6350

Processes:
1. DHAP + H+ + NAD(P)H => sn-glycerol 1-phosphate + NAD(P)+
2. GGPP + sn-glycerol 1-phosphate => diphosphate + GGGP
   catalysed by: phosphoglycerol geranylgeranyltransferase (needs or is activated by Mg2+, Mn2+, Zn2+)
3. GGGP + GGPP => 2,3-bis-O-(geranylgeranyl)-sn-glycerol 1-phosphate + diphosphate
   catalysed by: digeranylgeranylglyceryl phosphate synthase [plasma membrane] (needs or is activated by Mg2+ [plasma membrane])
4. H+ + a reduced ferredoxin [iron-sulfur] cluster + 2,3-bis-O-(geranylgeranyl)-sn-glycerol 1-phosphate => an oxidized ferredoxin [iron-sulfur] cluster + 2,3-bis-O-phytanyl-sn-glycerol 1-phosphate
   catalysed by: 2,3-bis-O-geranylgeranyl-sn-glycero-phospholipid reductase
5. H+ + CTP + 2,3-bis-O-phytanyl-sn-glycerol 1-phosphate => diphosphate + saturated CDP-archaeol
6. Ins(3)P + saturated CDP-archaeol => CMP + H+ + saturated archaetidylinositol phosphate
   catalysed by: archaetidylinositol phosphate synthase [plasma membrane] (needs or is activated by Mg2+ [plasma membrane], Mn2+ [plasma membrane])
7. saturated archaetidylinositol phosphate + H2O => phosphate + AI
   catalysed by: saturated archaetidylinositol phosphate phosphatase [multifunctional] [plasma membrane]
8. CTP + H+ + 2,3-bis-O-(geranylgeranyl)-sn-glycerol 1-phosphate => unsaturated CDP-archaeol + diphosphate
   catalysed by: CarS; CarS [plasma membrane] (needs or is activated by K+ [plasma membrane], Mg2+ [plasma membrane])
9. unsaturated CDP-archaeol + Ins(3)P => unsaturated archaetidylinositol phosphate + CMP + H+
   catalysed by: archaetidylinositol phosphate synthase [plasma membrane] (needs or is activated by Mg2+ [plasma membrane], Mn2+ [plasma membrane])
10. H2O + unsaturated archaetidylinositol phosphate => unsaturated archaetidylinositol + phosphate
   catalysed by: saturated archaetidylinositol phosphate phosphatase [multifunctional] [plasma membrane]
